# CRHR1
Type: protein
Organism: Homo sapiens
Identifier: P34998
Protein name: Corticotropin-releasing hormone receptor 1

Targets:
1. CRHR1 up-regulates the activity of GNA12 by binding. PMID 35302493
2. CRHR1 up-regulates the activity of GNA13 by binding. PMID 37742189, PMID 35302493
3. CRHR1 up-regulates the activity of GNA15 by binding. PMID 37742189, PMID 35302493
4. CRHR1 up-regulates the activity of GNAI1 by binding. PMID 22869609, PMID 35302493
5. CRHR1 up-regulates the activity of GNAI2 by binding. PMID 35302493
6. CRHR1 up-regulates the activity of GNAO1 by binding. PMID 35302493, PMID 37742189
7. CRHR1 up-regulates the activity of GNAQ by binding. PMID 22869609
8. CRHR1 up-regulates the activity of GNAS by binding. PMID 22869609, PMID 37742189, PMID 35302493
9. CRHR1 up-regulates the activity of GNAZ by binding. PMID 35302493
10. CRHR1 increases the expression of Beta-endorphin by transcriptional regulation (indirect). PMID 23504413
11. CRHR1 increases the expression of Corticotropin by transcriptional regulation (indirect). PMID 23504413
12. CRHR1 increases the expression of POMC by transcriptional regulation (indirect). PMID 23504413